Selenium
Cervus elaphus, Comparative Toxicogenomics Database, MeSH D012643

Effects on cell and tissue processes:
- [Industrial Waste results in decreased inorganic ion homeostasis] which results in increased abundance of Selenium, in Bone and Bones (PMID 23344983)
